Repression of TGFB-RII and abrogated signaling through the Smad pathway
Genomics of Lung Cancer. Alain C. Borczuk, et al. Proc Am Thorac Soc. 2009 Apr 15;6(2):152-158. PMC2674225, F2

Classification of lung adenocarcinoma reflects progression along a spectrum of invasiveness spanning epithelial atypia, bronchioloalveolar adenocarcinoma (BAC), BAC with foci of microinvasion, and invasive adenocarcinoma. In cells with repression of TGFβ-RII (lower panel), signaling through the Smad pathway is abrogated (right). Invasiveness is mediated through noncanonical signaling pathways that require RANTES (left).

Candidate Homo sapiens genes, from OCR of the figure and alias matching: EGF, IFNG, TGFBR1, JAK1, SMAD2, SMAD3, STAT1, RHOA, SMAD4, SMAD7
